Reaction: diphosphate (MNXM11) + AMP (MNXM728294) + L-Glutaminyl-tRNA(Gln) (MNXM741206) = L-glutamine (MNXM37) + ATP (MNXM3) + a tRNAGln (MNXM71)
Not balanced or not checked.
Compounds:
- diphosphate (MNXM11; chebi:33019), HO7P2, charge -3, SMILES [H]OP(=O)([O-])OP(=O)([O-])[O-]
- AMP (MNXM728294; chebi:456215), C10H12N5O7P, charge -2, SMILES NC1=NC=NC2=C1N=CN2[C@@H]1O[C@H](COP(=O)([O-])[O-])[C@@H](O)[C@H]1O
- L-Glutaminyl-tRNA(Gln) (MNXM741206; sabiorkM:3857), C25H37N7O18P2*2, charge 0, SMILES [*]C1OC(CO)C(OP(=O)(O)OCC2OC([*])C(O)C2OP(=O)(O)OCC2OC(N3C=NC4=C(N)N=CN=C43)C(OC(=O)C(N)CCC(N)=O)C2O)C1O
- L-glutamine (MNXM37; chebi:58359), C5H10N2O3, charge 0, SMILES NC(=O)CC[C@H]([NH3+])C(=O)[O-]
- ATP (MNXM3; chebi:30616), C10H12N5O13P3, charge -4, SMILES NC1=NC=NC2=C1N=CN2[C@@H]1O[C@H](COP(=O)([O-])OP(=O)([O-])OP(=O)([O-])[O-])[C@@H](O)[C@H]1O
- a tRNAGln (MNXM71; metacycM:GLN-tRNAs), C28H34N11O21P3*, charge -3, SMILES [*]OP(=O)([O-])OC[C@H]1O[C@@H](N2C=CC(N)=NC2=O)[C@H](O)[C@@H]1OP(=O)([O-])OC[C@H]1O[C@@H](N2C=CC(N)=NC2=O)[C@H](O)[C@@H]1OP(=O)([O-])OC[C@H]1O[C@@H](N2C=NC3=C(N)N=CN=C32)[C@H](O)[C@@H]1O

The same reaction in each source database:
- SABIO-RK: ATP + L-Glutamine + tRNA(Gln) = Diphosphate + AMP + L-Glutaminyl-tRNA(Gln)

Names: glutamine--tRNA ligase
EC numbers: 6.1.1.18 (glutamine--tRNA ligase)
Source identifiers: SABIO-RK 3430
MetaNetX MNXR145062
